Regulator: CNPY2 (canopy FGF signaling regulator 2)
Species: Homo sapiens
Database: CollecTRI2
Regulator class: other regulator or complex
Content: signed links from curated resources and from text mining of abstracts (ExTRI2); counts in brackets are statements of an increase or a decrease

Repressed targets (1):
- MYLIP (myosin regulatory light chain interacting protein): GOA; PMID 22378787
